Pathway figure: Inflammatory Pathway Diagram
Paper: Preclinical Evaluation of Baicalin for the Treatment of Diabetic Nephropathy: A Systematic Review and Meta-Analysis. Hengtong An, et al. Planta Med. 2025 Nov;91(13). PMC12527465, F20
Automatic matches of the figure's words to Homo sapiens gene names (unchecked): TLR4, NLRP3, TNF

Caption: Inflammatory Pathway Diagram. TLR4, Toll-like receptor 4; NLRP3, NOD-like receptor family pyrin domain containing 3; caspase-1, cysteine-aspartic acid protease 1; TNF- α , tumor necrosis factor-alpha; IL-6, Interleukin-6; IL-1 β , Interleukin-1 beta; Pro-IL-1 β , Pro-interleukin-1 beta; NF- κ B, Nuclear Factor kappa-light-chain-enhancer of activated B cells
